Reaction: trimethylamine (MNXM1094294) + 2 an oxidized c-type cytochrome (MNXM230) + H2O (WATER) = 3 H(+) (MNXM1) + 2 Cytochromes-C-Reduced (MNXM537) + trimethylamine N-oxide (MNXM736072)
Mass and charge balanced.
Compounds:
- trimethylamine (MNXM1094294; chebi:58389), C3H10N, charge 1, SMILES C[NH+](C)C
- an oxidized c-type cytochrome (MNXM230; metacycM:Cytochromes-C-Oxidized), C34H32FeN4O4S2*2, charge -1, SMILES [*]SC(C)C1=C(C)C2=CC3=C(C(C)S[*])C(C)=C4C=C5C(C)=C(CCC(=O)[O-])C6=[N+]5[Fe-]5(N7C(=CC1=[N+]25)C(C)=C(CCC(=O)[O-])C7=C6)N43
- H2O (WATER; mnx:WATER), H2O, charge 0, SMILES [H]O[H]
- H(+) (MNXM1; mnx:PROTON), H, charge 1, SMILES [H+]
- Cytochromes-C-Reduced (MNXM537; seedM:cpd26785), C34H32FeN4O4S2*2, charge -2, SMILES [*]SC(C)C1=C(C)C2=CC3=C(C(C)S[*])C(C)=C4C=C5C(C)=C(CCC(=O)[O-])C6=[N+]5[Fe-2]5(N2C1=CC1=C(C)C(CCC(=O)[O-])=C([CH+]6)N15)N43
- trimethylamine N-oxide (MNXM736072; chebi:15724), C3H9NO, charge 0, SMILES C[N+](C)(C)[O-]

The same reaction in each source database:
- ModelSEED: H2O + (CH3)3N + 2 Cytochromes-C-Oxidized = 3 H+ + (CH3)3NO + 2 Cytochromes-C-Reduced

Names: trimethylamine-N-oxide reductase (cytochrome c); 1.7.2.3-RXN.c; TMAO reductase; TOR; trimethylamine:cytochrome c oxidoreductase; trimethylamine-N-oxide reductase
EC numbers: 1.7.2.3 (trimethylamine-N-oxide reductase)
Source identifiers: ModelSEED rxn17265
MetaNetX MNXR173978
